# resorcinol 4-hydroxylase (FADH2)
EC 1.14.14.27
Class: Oxidoreductases > Acting on paired donors, with incorporation or reduction of molecular oxygen > With reduced flavin or flavoprotein as one donor, and incorporation of one atom of oxygen into the other donor
Systematic name: resorcinol,FADH2:oxygen oxidoreductase (4-hydroxylating)
Also called: graA (gene name)

[Reaction]
resorcinol + FADH2 + O2 = hydroxyquinol + FAD + H2O

[Reactions in KEGG]
Resorcinol + FADH2 + Oxygen <=> Benzene-1,2,4-triol + FAD + H2O (R11348)

[Substrates]
resorcinol; FADH2; O2

[Products]
hydroxyquinol; FAD; H2O

[Pathways]
Benzoate degradation (map00362)
Microbial metabolism in diverse environments (map01120)

[Comment]
The enzyme, characterized from the bacterium Rhizobium sp. strain MTP-10005, uses FADH2 as a substrate rather than a cofactor. FADH2 is provided by a dedicated EC 1.5.1.36, flavin reductase (NADH). The enzyme participates in the degradation of gamma-resorcylate and resorcinol. cf. EC 1.14.13.220, resorcinol 4-hydroxylase (NADH), and EC 1.14.13.219, resorcinol 4-hydroxylase (NADPH).

[Orthologs]
resorcinol 4-hydroxylase (FADH2) (graA, K20942)

[History]
EC 1.14.14.27 created 2016

[References]
Ohta Y and Ribbons DW. Bacterial metabolism of resorcinylic compounds: purification and properties of orcinol hydroxylase and resorcinol hydroxylase from Pseudomonas putida ORC. Eur J Biochem 61:259-69 (1976) PMID:1280
Yoshida M et al. Biochemical and genetic analysis of the gamma-resorcylate (2,6-dihydroxybenzoate) catabolic pathway in Rhizobium sp. strain MTP-10005: identification and functional analysis of its gene cluster. J Bacteriol 189:1573-81 (2007) PMID:17158677
